PHO92 (SGD:S000002782)
GO-CAM causal activity model. Organism: Saccharomyces cerevisiae S288C.

Annotated activities:
- PHO92 has mRNA 3'-UTR binding [PMID 24206186]
- PHO92 acts in regulation of mRNA stability [PMID 24206186]
Other statements:
- PHO92 (located in cytoplasm) [PMID 24206186]